MNXR184028: electrogenic potassium:proton antiport

Reaction: 2 PMF (MNXM01) [side 1] + K(+) (MNXM95) [side 2] = 2 PMF (MNXM01) [side 2] + K(+) (MNXM95) [side 1]
Mass and charge balanced. Transport between compartments.
Compounds:
- PMF (MNXM01; mnx:PMF), H, charge 1, SMILES [H+]
- K(+) (MNXM95; chebi:29103), K, charge 1, SMILES [K+]

The same reaction in each source database:
- MetaCyc TRANS-RXN-336 (electrogenic potassium:proton antiport): K+ [inside] + 2 H+ [outside] <=> K+ [outside] + 2 H+ [inside]
- ModelSEED rxn41398 (electrogenic potassium:proton antiport): 2 H+ [outside] + K+ [inside] = 2 H+ [inside] + K+ [outside]
